Curated chemical-gene interactions, Comparative Toxicogenomics Database
Organism: Rattus norvegicus

The compound results in increased expression of mRNA:
- Acbd3, Adamts1, Adarb1, Alkbh6, Ap3b1, Arnt2, Bard1, Btbd10, Btd, Bud31, Cdkn1a, Chsy1, Chtf18, Clec14a, Clrn2, Cnih4, Col5a3, Commd1, Commd8, Cry1, Cttnbp2nl, Dad1, Dll1, Dnajc19, Dok4, Dph1, Dph3, Dpm3, Dtx2, Dusp6, Egflam, Eme2, Esam, Ciao2a, Fbxo42, Fen1, Gars1, Gmfg, Gramd1b, H2bc14, H4c1, Hat1, Hdgfl3, Hsp90b1, Ift43, Inpp4a, Ipo11, Jmjd7, Kdm8, Lsm3, Lxn, Mad1l1, Magoh, Marcks, Mrpl23, Mrpl27, Myct1, Myl12b, Myo1d, Nnt, Nop58, Nrm, Nup155, Nup35, Nxt1, P4hb, Pam16, Pdia4, Pgk1, Plat, Prep, Cavin3, Proc, Psip1, Psmb4, Psme1, Ptma, Ptpn1, Ptrh2, Pvr, Rab11fip5, Ranbp6, Rapgef2, Rpl38, Rpp21, Sec61g, Sh3bgrl3, Slc22a7, Slc25a25, Slc25a29, Slc52a2, Slc5a8, Smco4, Snrpg, Srsf10, Ssu72, Tax1bp3, Elob, Tdrd7, Tmem88, Tmod1, Tomm5, Tomm7, Tram1, Trmt10a, Trmt61a, Tspan13, Tspan15, Tspan9, Tuba3a, Tubb2a, Tubb5, Yrdc, Ythdf2 (PMID 30047161)
- Abcb9, Adh1c, Akr7a3, Ces2, Cyp27b1, Cyp2c12, Cyp2j3, Cyp3a23-3a1, Gabrg3, Gstm3, Ifitm2, Il1r1, Jund, Klrg1, Pacsin2, Slco1a4, Tshr, UGT1A6, Ugt2b1 (PMID 16643972)
- Abcc3, Abcg5, Alas1, ALDH1A4, Cyp3a18, Gsta5, Gstm4, Por, Slc3a2, Sqle, Ugt1a1, Zdhhc2 (PMID 19409404)
- Aldh1a1, Cyp1a1, Cyp2b1, Cyp2b2, Cyp51, Gsta2, Hmgcr, Hmgcs1, Idi1, Mvd, UGT2B17 (PMID 17178689)
- Arg1, Cyp26a1, Dhrs3, Dusp5, Irf6, Lrrc75a, Rflna, Serpinf1 (PMID 22664269)
- Cdc42ep3, Cyp2u1, Dact2, Gbx2, Rarb, Stambpl1, Zfp703 (PMID 28263823)
- Acsl3, App, Echdc1, Htatip2, Mvk, Ugt2a1 (PMID 19423681)
- Ccl5, Cx3cr1, Star (PMID 36179991)
- Cyp1a2 (PMID 20659493)
- Cyp3a2 (PMID 17484520)

The compound results in decreased expression of mRNA:
- Acoxl, Adhfe1, Akr1c8, Aldh4a1, Ang2, Ankrd34b, Asb1, Atf5, Bckdha, Bnip3l, Bola1, Bpifb2, Cacng2, Casp2, Cbll1, Ccdc112, Cd9, Chek2, Chi3l1, Cxcl2, Dapk1, Dbp, Ddx20, Dgat2, Dhrsx, Dnajb13, Dpf2, Dstyk, Eef2k, Eml5, Epm2aip1, Eppin, Extl1, Fa2h, Fah, Fam13b, Dipk1b, Fbxo27, Fnbp1l, Foxb1, Foxc1, Foxp1, Gabbr1, Gas2, Gbe1, Gemin2, Gli4, Gpr62, Gpr68, Gramd1c, Gramd2a, Iffo1, Il5, Insm2, Kcnh1, Krt14, Lifr, Lrrc45, Maf1, Med31, Mipol1, Mnx1, Mrgprb4, Msi2, Mthfr, Nags, Nap1l3, Narf, Ndufab1, Nepn, Neurod2, Nkd2, Nr1d2, Nrbp2, Nsun7, Ogfr, Onecut1, Pabpc1, Pde4a, Pik3ip1, Pnn, Pou6f1, Plpp3, Prl8a9, Prodh1, Prss41, Ptpru, Qars1, R3hcc1l, Rab9a, Rbm24, Rbpjl, Rd3, Rfx7, Rfxank, Rgs11, Rpl34, Rps13, Rps23, Rps25, Rrp7a, Rundc3a, Sap25, Sfxn2, Sh3yl1, Slbp, Slc12a5, Slc12a6, Slc1a7, Slc9a5, Snx24, Snx27, Snx33, Spag6, Tmem229b, Tmem45b, Tmem86b, Trib1, Trim41, Tspo, Ubxn6, Usf1, Vom2r72, Xylt2, Zc3h3, Zfp157, Zfp35, Zfp428, Zfp46, Zfp606, Zfp955a (PMID 30047161)
- Adgrv1, Adora2b, Ahctf1, Ccdc126, Cldn1, Crem, Elapor1, Pc, Pklr, Slc2a5, Srd5a1 (PMID 19423681)
- AGTR1, Cat, Cyp11b1, Cyp11b2, Gpx1, Igf1, Mc2r, Nr5a1, Sod2, Star (PMID 34508824)
- Apoa4, Gabarap, Gulo, Hao2, Hsd3b5, Hspa4l, Hspa5, Slc6a13 (PMID 16643972)
- Cpt1c, Dvl1, Flt4, Ldlr, Scd2, Vwf (PMID 36179991)
- ABCB1, Ces1d, Cyp4a1 (PMID 19409404)
- Egr2, Mafb, Pde11a (PMID 22664269)
- Gsc, Msx2, Shh (PMID 21254369)
- Tgfb1, Tgfb2, Tgfbr1 (PMID 18976680)
- F2rl3 (PMID 28263823)

The compound results in decreased expression of protein:
- AGTR1, Cat, Cyp11b1, Cyp11b2, Gpx1, Igf1, Mc2r, Nr5a1, Pomc, Sod2, Star (PMID 34508824)
- Cpt1c, Scd2, Stat3, Vwf (PMID 36179991)
- Tgfb1 (PMID 18976680)

The compound affects the expression of mRNA:
- Cpt1a, Cyp2b3, Cyp3a23-3a1, Dio3, Gsr, Gsta1, Gstm1, Nqo1, Serpina1, Txnrd1 (PMID 17383973)
- Ahrr (PMID 20659493)
- Bax (PMID 16643972)
- Cyp4a3 (PMID 19409404)

The compound results in increased expression of protein:
- Ccl5, Cx3cr1, Cyp1a1, Star (PMID 36179991)
- Cyp2b1, Cyp2b2, Cyp3a2, Cyp3a23-3a1 (PMID 17484520)
- Crabp1 (PMID 18976680)

The compound results in decreased phosphorylation of protein:
- Akt1, Mapk1, Mapk3 (PMID 34508824)
- Prkaa1, Prkaa2 (PMID 36179991)

Interactions in context:
- HSD11B1 protein results in increased reduction of the compound (PMID 18763812)

Effects on cell and tissue processes:
- the compound affects adrenal gland development, in Fetus, Zona Fasciculata (PMID 34508824)
- the compound affects aldosterone metabolic process, in Fetus, Serum (PMID 34508824)
- [the compound affects aldosterone metabolic process] which results in decreased abundance of Aldosterone, in Fetus, Serum (PMID 34508824)
- the compound affects corticosterone secretion, in Fetus, Serum (PMID 34508824)
- [the compound affects corticosterone secretion] which results in decreased abundance of Corticosterone, in Fetus, Serum (PMID 34508824)
- the compound results in decreased neural tube closure, in Embryo, Mammalian (PMID 28263823)
- the compound results in decreased pharyngeal system development, in Embryo, Mammalian (PMID 28263823)

Compound: triadimefon (MeSH C032910)
